starch degradation locus of Bacteroides cellulosilyticus (PUL0554)

Experimentally studied polysaccharide utilization locus (dbCAN-PUL).
Substrate: starch
Direction: degradation
Organism: Bacteroides cellulosilyticus
Genome: CP012801.1, 6804983-6817567
Loci: BcellWH2_05309-BcellWH2_05314
Evidence: RNA-Seq
PMID: 23976882
CAZyme families: GH31,GH66,GH97
Paper: Effects of diet on resource utilization by a model human gut microbiota containing Bacteroides cellulosilyticus WH2, a symbiont with an extensive glycobiome. 23976882, PLoS Biol. 2013;11(8):e1001637. doi: 10.1371/journal.pbio.1001637. Epub 2013 Aug 20.

The human gut microbiota is an important metabolic organ, yet little is known about how its individual species interact, establish dominant positions, and respond to changes in environmental factors such as diet. In this study, gnotobiotic mice were colonized with an artificial microbiota comprising 12 sequenced human gut bacterial species and fed oscillating diets of disparate composition. Rapid, reproducible, and reversible changes in the structure of this assemblage were observed. Time-series microbial RNA-Seq analyses revealed staggered functional responses to diet shifts throughout the assemblage that were heavily focused on carbohydrate and amino acid metabolism. High-resolution shotgun metaproteomics confirmed many of these responses at a protein level. One member, Bacteroides cellulosilyticus WH2, proved exceptionally fit regardless of diet. Its genome encoded more carbohydrate active enzymes than any previously sequenced member of the Bacteroidetes. Transcriptional profiling indicated that B. cellulosilyticus WH2 is an adaptive forager that tailors its versatile carbohydrate utilization strategy to available dietary polysaccharides, with a strong emphasis on plant-derived xylans abundant in dietary staples like cereal grains. Two highly expressed, diet-specific polysaccharide utilization loci (PULs) in B. cellulosilyticus WH2 were identified, one with characteristics of xylan utilization systems. Introduction of a B. cellulosilyticus WH2 library comprising >90,000 isogenic transposon mutants into gnotobiotic mice, along with the other artificial community members, confirmed that these loci represent critical diet-specific fitness determinants. Carbohydrates that trigger dramatic increases in expression of these two loci and many of the organism's 111 other predicted PULs were identified by RNA-Seq during in vitro growth on 31 distinct carbohydrate substrates, allowing us to better interpret in vivo RNA-Seq and proteomics data. These results offer insight into how gut microbes adapt to dietary perturbations at both a community level and from the perspective of a well-adapted symbiont with exceptional saccharolytic capabilities, and illustrate the value of artificial communities.

Genes in order:

BcellWH2_05309, 1-3000 (+): transporter, TC 1.B.14.6.1
BcellWH2_05310, 3012-4502 (+): transporter, TC 8.A.46.1.5
BcellWH2_05311, 4525-6021 (+): hypothetical protein
BcellWH2_05312, 6099-7889 (+): CAZyme, GH66
BcellWH2_05313 (yicI_10), 7910-10408 (+): CAZyme, GH31
BcellWH2_05314, 10432-12585 (+): CAZyme, GH97